# Histidine phosphotransfer protein HptB (hptB, PA3345)

Organism: Pseudomonas aeruginosa PAO1
Location: Cytoplasmic
General function: negative regulation of single-species biofilm formation, positive regulation of chemotaxis, regulation of cell motility, phosphorelay signal transduction system
Specific function: histidine phosphotransfer kinase activity, signal transducer activity

## Gene Ontology
Function: histidine phosphotransfer kinase activity; signal transducer activity
Process: negative regulation of single-species biofilm formation; positive regulation of chemotaxis; regulation of cell motility; phosphorelay signal transduction system